RHEA:37647: 1-octadecanoyl-sn-glycero-3-phospho-(1'-sn-glycerol) + (9Z)-octadecenoyl-CoA = 1-octadecanoyl-2-(9Z-octadecenoyl)-sn-glycero-3-phospho-(1'-sn-glycerol) + CoA

Left side:
- 1-octadecanoyl-sn-glycero-3-phospho-(1'-sn-glycerol) [1-octadecanoyl-sn-glycero-3-phospho-(1'-sn-glycerol)(1−)]: CHEBI:72827; formula C24H48O9P, charge -1; SMILES CCCCCCCCCCCCCCCCCC(=O)OC[C@@H](O)COP(=O)([O-])OC[C@@H](O)CO
- (9Z)-octadecenoyl-CoA [oleoyl-CoA(4−)]: CHEBI:57387; formula C39H64N7O17P3S, charge -4; SMILES CCCCCCCC/C=C\CCCCCCCC(=O)SCCNC(=O)CCNC(=O)[C@H](O)C(C)(C)COP(=O)([O-])OP(=O)([O-])OC[C@H]1O[C@@H](n2cnc3c(N)ncnc32)[C@H](O)[C@@H]1OP(=O)([O-])[O-]
Right side:
- 1-octadecanoyl-2-(9Z-octadecenoyl)-sn-glycero-3-phospho-(1'-sn-glycerol) [1-octadecanoyl-2-(9Z-octadecenoyl)-sn-glycero-3-phospho-(1'-sn-glycerol)(1−)]: CHEBI:72845; formula C42H80O10P, charge -1; SMILES CCCCCCCC/C=C\CCCCCCCC(=O)O[C@H](COC(=O)CCCCCCCCCCCCCCCCC)COP(=O)([O-])OC[C@@H](O)CO
- CoA [coenzyme A(4−)]: CHEBI:57287; formula C21H32N7O16P3S, charge -4; SMILES CC(C)(COP(=O)([O-])OP(=O)([O-])OC[C@H]1O[C@@H](n2cnc3c(N)ncnc32)[C@H](O)[C@@H]1OP(=O)([O-])[O-])[C@@H](O)C(=O)NCCC(=O)NCCS
Reaction SMILES (left to right): CCCCCCCCCCCCCCCCCC(=O)OC[C@@H](O)COP(=O)([O-])OC[C@@H](O)CO.CCCCCCCC/C=C\CCCCCCCC(=O)SCCNC(=O)CCNC(=O)[C@H](O)C(C)(C)COP(=O)([O-])OP(=O)([O-])OC[C@H]1O[C@@H](N2C=NC3=C2N=CN=C3N)[C@H](O)[C@@H]1OP(=O)([O-])[O-]>>CCCCCCCC/C=C\CCCCCCCC(=O)O[C@H](COC(=O)CCCCCCCCCCCCCCCCC)COP(=O)([O-])OC[C@@H](O)CO.CC(C)(COP(=O)([O-])OP(=O)([O-])OC[C@H]1O[C@@H](N2C=NC3=C2N=CN=C3N)[C@H](O)[C@@H]1OP(=O)([O-])[O-])[C@@H](O)C(=O)NCCC(=O)NCCS
Status: approved, chemically balanced.
Specific form of: 1-acyl-sn-glycero-3-phospho-(1'-sn-glycerol) + an acyl-CoA = a 1,2-diacyl-sn-glycero-3-phospho-(1'-sn-glycerol) + CoA (RHEA:33203)

Enzymes curated in Swiss-Prot (6 proteins, 4 organisms):
- Homo sapiens (Human): LPCAT4, Lysophospholipid acyltransferase LPCAT4 (Q643R3; physiological direction left-to-right; experimental; PMID:18458083); LCLAT1, Lysocardiolipin acyltransferase 1 (Q6UWP7; physiological direction left-to-right; experimental; PMID:19075029)
- Danio rerio (Zebrafish) (Brachydanio rerio): lclat1, Lysocardiolipin acyltransferase 1 (Q6NYV8; physiological direction left-to-right; by similarity)
- Gallus gallus (Chicken): LCLAT1, Lysocardiolipin acyltransferase 1 (Q5F3X0; physiological direction left-to-right; by similarity)
- Mus musculus (Mouse): Lclat1, Lysocardiolipin acyltransferase 1 (Q3UN02; physiological direction left-to-right; by similarity); Lpcat4, Lysophospholipid acyltransferase LPCAT4 (Q6NVG1; physiological direction left-to-right; by similarity)

Literature: PMID:19075029, PMID:18458083
